tyrphostin 47
Rattus norvegicus, Comparative Toxicogenomics Database, MeSH C060152

Tyrphostin 47 results in decreased localization of protein:
- Igf1r (PMID 9145794)

Interactions in context:
- [chelerythrine co-treated with tyrphostin 47] inhibits the reaction [Quercetin results in increased expression of NOS3 protein] (PMID 22557973)

Effects on cell and tissue processes:
- tyrphostin 47 inhibits the reaction [Quercetin inhibits the reaction [[Blood Glucose deficiency co-treated with Oxygen deficiency] results in increased positive regulation of leukocyte adhesion to vascular endothelial cell]], in Pia Mater, Microvessels (PMID 22557973)
- tyrphostin 47 inhibits the reaction [Quercetin inhibits the reaction [[Blood Glucose deficiency co-treated with Oxygen deficiency] results in increased positive regulation of vascular permeability]], in Pia Mater, Microvessels (PMID 22557973)
- tyrphostin 47 inhibits the reaction [Quercetin inhibits the reaction [[Blood Glucose deficiency co-treated with Oxygen deficiency] results in increased positive regulation of vasoconstriction]], in Pia Mater, Microvessels (PMID 22557973)
